succinate to chytochrome c oxidase via cytochrome c6

Organisms with evidence: not recorded in this copy
Source: MetaCyc
The source copy stores no step order; order and directions below are inferred from shared metabolites.

Identifier: PWY1YI0-2
Pathway class: Aerobic Respiration; Electron Transfer Chains
Expected taxonomic range: Cyanobacteriota

Reaction steps:
1. oxygen + 4 reduced cytochrome c6 + 8 H+ => 4 H+ [out] + 4 oxidized cytochrome c6 + 2 H2O (EC 7.1.1.9; RXN-21237)
   enzyme: cytochrome c oxidase, gene not recorded
   follows step 3
2. succinate [out] + a plastoquinone => fumarate [out] + a plastoquinol (EC 1.3.5.1; RXN1YI0-14)
   enzyme: succinate dehydrogenase, gene not recorded
   follows step 3
3. 2 oxidized cytochrome c6 + a plastoquinol + 2 H+ [out] => 4 H+ + 2 reduced cytochrome c6 + a plastoquinone (EC 7.1.1.6; RXN1YI0-20)
   enzyme: cytochrome b6f complex, gene not recorded
   follows step 1
